Organism: Homo sapiens

Regulation collected from pathway and interaction resources:
- AR (Androgen receptor) regulates transcription of [this gene product] [HTRIdb; PMID 20610535]
- FOXP3 (Forkhead box protein P3) regulates transcription of [this gene product] [HTRIdb; PMID 20554955]

Intercellular roles and location: intracellular

Target: WDR46
Identifier: O15213
Protein name: WD repeat-containing protein 46